Organism: Mus musculus
Source: miRTarBase
Content: experimentally tested microRNA to target interactions; genes are those of the organism named

Weak evidence from HITS-CLIP, PMID 21258322 (26):
- St3gal2 (ST3 beta-galactoside alpha-2,3-sialyltransferase 2)
- Sgcg (sarcoglycan, gamma (dystrophin-associated glycoprotein))
- Hspb7 (heat shock protein family B (small) member 7)
- Lpcat2b (lysophosphatidylcholine acyltransferase 2B)
- Rdh13 (retinol dehydrogenase 13 (all-trans and 9-cis))
- 4933427D06Rik (RIKEN cDNA 4933427D06 gene)
- Trim12c (tripartite motif-containing 12C)
- Esp6 (exocrine gland secreted peptide 6)
- Intu (inturned planar cell polarity protein)
- Utp23 (UTP23 small subunit processome component)
- Wtap (WT1 associating protein)
- Ctla2a (cytotoxic T lymphocyte-associated protein 2 alpha)
- Grk4 (G protein-coupled receptor kinase 4)
- Ston1 (stonin 1)
- Isg15 (ISG15 ubiquitin-like modifier)
- Ebna1bp2 (EBNA1 binding protein 2)
- Sin3a (SIN3 transcription regulator family member A)
- Colec12 (collectin sub-family member 12)
- Cops7b (COP9 signalosome subunit 7B)
- Slc7a14 (solute carrier family 7 (cationic amino acid transporter, y+ system), member 14)
- Impg2 (interphotoreceptor matrix proteoglycan 2)
- Idua (iduronidase, alpha-L)
- Dusp11 (dual specificity phosphatase 11 (RNA/RNP complex 1-interacting))
- Axl (AXL receptor tyrosine kinase)
- Mcmdc2 (minichromosome maintenance domain containing 2)
- Sh2d4a (SH2 domain containing 4A)

Weak evidence from HITS-CLIP, PMID 25083871 (3):
- 9430038I01Rik (RIKEN cDNA 9430038I01 gene)
- Vmn1r58 (vomeronasal 1 receptor 58)
- Syn2 (synapsin II)

microRNA: mmu-miR-1930-5p
